Pathway figure: Proposed mechanism for AR and MAPK signaling pathway interplay in radioresistance
Paper: Transcriptomic analysis to uncover the mechanism of radiosensitization of AR-positive triple-negative breast cancers with AR inhibition. Breanna McBean, et al. NPJ Breast Cancer. 2026;12(NA). PMC13039478, F7
Automatic matches of the figure's words to Homo sapiens gene names (unchecked): AR, ATM, ATR, PARP1

Caption: Androgen receptor (AR) and MAPK signaling pathways are activated following radiation therapy (RT), and interplay between pathways may be promoting radioresistance in AR+ triple-negative breast cancer (TNBC) models and mediating DNA repair following RT
